Kinetic measurements of one enzymatic reaction
Rattus norvegicus: steroid 11beta-monooxygenase (EC 1.14.15.4).
  forward direction; recombinant; concentration(11-Deoxycorticosterone) 1e-07 to 0.001 M, Km(11-Deoxycorticosterone) 1.67e-07 M
Rattus norvegicus: steroid 11beta-monooxygenase (EC 1.14.15.4), Cyp11b1 (P15393). Source: Effects of S-petasin on cyclic AMP production and enzyme activity of P450scc in rat zona fasciculata-reticularis cells (PMID 15063152).
  forward direction; tissue adrenal gland; inhibited by S-Petasin; rate law Competitive inhibition; recombinant; Km(11-Deoxycorticosterone) 5.25e-07 M, concentration(11-Deoxycorticosterone) 1e-07 to 0.001 M, concentration(S-Petasin) 0.0001 M

Reaction: O2 + Reduced ferredoxin + 11-Deoxycorticosterone <-> H2O + Oxidized ferredoxin + Corticosterone (SABIO-RK)
Pathways: Metabolic pathways; Steroid hormone biosynthesis
KEGG Reaction: R03851
MetaNetX Reaction: MNXR151581